Luteothin + 2 Reduced ferredoxin + Oxygen + 2 H+ <=> (7R)-7-Hydroxyluteothin + 2 Oxidized ferredoxin + H2O
KEGG reaction R12325

[Equation]
Luteothin + 2 Reduced ferredoxin + Oxygen + 2 H+ <=> (7R)-7-Hydroxyluteothin + 2 Oxidized ferredoxin + H2O

[Compounds]
* H2O (C00001, H2O)
* Oxygen (C00007, O2)
* H+ (C00080, H)
* Reduced ferredoxin (C00138)
* Oxidized ferredoxin (C00139)
* Luteothin (C22079, C22H25NO5)
* (7R)-7-Hydroxyluteothin (C22080, C22H25NO6)

[Substrate-product pairs]
* Luteothin / (7R)-7-Hydroxyluteothin (RC00741)

[Enzymes]
* luteothin monooxygenase (EC 1.14.15.37)

[Comment]
* the first step of two-step reaction (see R12324, R12325+R12326)
